L-methionine biosynthesis via de novo pathway in Archaeoglobus fulgidus (strain ATCC 49558 / DSM 4304 / JCM 9628 / NBRC 100126 / VC-16)

Class: Amino-acid biosynthesis

Sub-pathway: L-homoserine from L-aspartate
Step 2 of 3: Aspartate-semialdehyde dehydrogenase, gene asd (AF_1506), UniProt O28766, EC 1.2.1.11
  L-aspartate 4-semialdehyde + phosphate + NADP(+) = 4-phospho-L-aspartate + NADPH + H(+) [RHEA:24284]
  Function: Catalyzes the NADPH-dependent formation of L-aspartate-semialdehyde (L-ASA) by the reductive dephosphorylation of L-aspartyl-4-phosphate.
  Evidence for the pathway: by sequence model
